bicalutamide
Mesocricetus auratus, Comparative Toxicogenomics Database, MeSH C053541

Interactions in context:
- bicalutamide inhibits the reaction [Dihydrotestosterone results in decreased activity of LPO protein] (PMID 16469299)
